Pathway figure: Apoptosis and Autophagy: regulatory connections between two supposedly different processes
Paper: Apoptosis and Autophagy: regulatory connections between two supposedly different processes. Andrew Thorburn. Apoptosis. ;13(1):1-9. PMC2601595, Figure 2
Candidate Homo sapiens genes, from OCR of the figure and alias matching: CASP3, CASP8, CASP1, CASP10, CASP9, CASP7, BCL2, CASP2, CASP4, CASP6, CASP5, CASP14, BAX, CASP12

Caption: Bcl-2 (and Bcl-xL) inhibits apoptosis by blocking activation of Bax (and Bak) to prevent MOMP and subsequent release of cytochrome c and other apoptogenic proteins from the mitochondria. Alternatively, Bcl-2 at the endoplasmic reticulum can inhibit autophagy by interacting with the Beclin 1 BH3 domain and by preventing calcium release from the ER to block the activation of a signaling pathway involving CAMKK-ß, AMPK which represses mTOR to activate autophagy.
